(Glc)2 (LAra)1 (LRha)1 (Xyl)1
KEGG glycan G01192

Properties
Mass: 752.7
Composition: (Glc)2 (LAra)1 (LRha)1 (Xyl)1
